2-acylglycerol O-acyltransferase 3
KEGG ortholog K14456
Symbol: MOGAT3, MGAT3
EC: 2.3.1.20, 2.3.1.22

[Reactions catalysed]
Triacylglycerol + CoA <=> 1,2-Diacyl-sn-glycerol + Acyl-CoA (R02251)
Acyl-CoA + 1-Acylglycerol <=> CoA + 1,2-Diacyl-sn-glycerol (R03755)
2,3-Dehydroacyl-CoA + 1-Acylglycerol <=> CoA + 1,2-Diacyl-sn-glycerol (R03756)

[Pathways]
Glycerolipid metabolism (map00561)
Metabolic pathways (map01100)
Biosynthesis of secondary metabolites (map01110)
Fat digestion and absorption (map04975)

[Modules]
Triacylglycerol biosynthesis (M00089)

[Functional classification]
Enzymes > 2. Transferases > 2.3  Acyltransferases > 2.3.1  Transferring groups other than aminoacyl groups > 2.3.1.20  diacylglycerol O-acyltransferase
Enzymes > 2. Transferases > 2.3  Acyltransferases > 2.3.1  Transferring groups other than aminoacyl groups > 2.3.1.22  2-acylglycerol O-acyltransferase

[Genes in model organisms]
Homo sapiens (human): MOGAT3

[Cross-references]
GO: 0004144 0003846

[References]
Cheng D et al. Identification of acyl coenzyme A:monoacylglycerol acyltransferase 3, an intestinal specific enzyme implicated in dietary fat absorption. J Biol Chem 278:13611-4 (2003) doi:10.1074/jbc.C300042200
Shi Y and Cheng D. Beyond triglyceride synthesis: the dynamic functional roles of MGAT and DGAT enzymes in energy metabolism. Am J Physiol Endocrinol Metab 297:E10-8 (2009) doi:10.1152/ajpendo.90949.2008
